Bacteriochlorophyll biosynthesis (light-independent): steps and enzymes across species

Class: Porphyrin-containing compound metabolism. Curated in 49 organisms.

Members:
- Light-independent protochlorophyllide reductase iron-sulfur ATP-binding protein (EC 1.3.7.7), 46 proteins: chlorophyllide a + oxidized 2[4Fe-4S]-[ferredoxin] + 2 ADP + 2 phosphate = protochlorophyllide a + reduced 2[4Fe-4S]-[ferredoxin] + 2 ATP + 2 H2O
- Light-independent protochlorophyllide reductase subunit B (EC 1.3.7.7), 41 proteins: chlorophyllide a + oxidized 2[4Fe-4S]-[ferredoxin] + 2 ADP + 2 phosphate = protochlorophyllide a + reduced 2[4Fe-4S]-[ferredoxin] + 2 ATP + 2 H2O
- Light-independent protochlorophyllide reductase subunit N (EC 1.3.7.7), 30 proteins: chlorophyllide a + oxidized 2[4Fe-4S]-[ferredoxin] + 2 ADP + 2 phosphate = protochlorophyllide a + reduced 2[4Fe-4S]-[ferredoxin] + 2 ATP + 2 H2O
- Aerobic magnesium-protoporphyrin IX monomethyl ester [oxidative] cyclase (EC 1.14.13.81), 6 proteins: Mg-protoporphyrin IX 13-monomethyl ester + 3 NADPH + 3 O2 + 2 H(+) = 3,8-divinyl protochlorophyllide a + 3 NADP(+) + 5 H2O
- Bacteriochlorophyllide-a dehydrogenase (EC 1.1.1.396), 4 proteins: 3-devinyl-3-(1-hydroxyethyl)chlorophyllide a + NAD(+) = 3-acetyl-3-devinylchlorophyllide a + NADH + H(+); 3-deacetyl-3-(1-hydroxyethyl)bacteriochlorophyllide a + NAD(+) = bacteriochlorophyllide a + NADH + H(+)
- Anaerobic magnesium-protoporphyrin IX monomethyl ester cyclase (EC 1.21.98.3), 4 proteins: Mg-protoporphyrin IX 13-monomethyl ester + 3 S-adenosyl-L-methionine + H2O = 3,8-divinyl protochlorophyllide a + 3 5'-deoxyadenosine + 3 L-methionine + 4 H(+)
- Bacteriochlorophyll a synthase (EC 2.5.1.133), 4 proteins: bacteriochlorophyllide a + (2E,6E,10E)-geranylgeranyl diphosphate + H(+) = geranylgeranyl-bacteriochlorophyllide a + diphosphate
- Chlorophyllide a 3(1)-hydratase (EC 4.2.1.165), 3 proteins: 3-devinyl-3-(1-hydroxyethyl)chlorophyllide a = chlorophyllide a + H2O; 3-deacetyl-3-(1-hydroxyethyl)bacteriochlorophyllide a = 3-deacetyl-3-vinylbacteriochlorophyllide a + H2O
- Magnesium-chelatase subunit H (EC 6.6.1.1), 3 proteins: protoporphyrin IX + Mg(2+) + ATP + H2O = Mg-protoporphyrin IX + ADP + phosphate + 3 H(+)
- Geranylgeranyl-bacteriochlorophyllide a reductase (EC 1.3.1.111), 3 proteins: bacteriochlorophyll a + 3 NADP(+) = geranylgeranyl-bacteriochlorophyllide a + 3 NADPH + 3 H(+)
- Bacteriochlorophyll synthase 23 kDa chain, 2 proteins
- Chlorophyllide reductase 52.5 kDa chain (EC 1.3.7.15), 2 proteins: 3-deacetyl-3-vinylbacteriochlorophyllide a + 2 oxidized [2Fe-2S]-[ferredoxin] + ADP + phosphate = chlorophyllide a + 2 reduced [2Fe-2S]-[ferredoxin] + ATP + H2O + H(+); bacteriochlorophyllide a + 2 oxidized [2Fe-2S]-[ferredoxin] + ADP + phosphate = 3-acetyl-3-devinylchlorophyllide a + 2 reduced [2Fe-2S]-[ferredoxin] + ATP + H2O + H(+); 3-deacetyl-3-(1-hydroxyethyl)bacteriochlorophyllide a + 2 oxidized [2Fe-2S]-[ferredoxin] + ADP + phosphate = 3-devinyl-3-(1-hydroxyethyl)chlorophyllide a + 2 reduced [2Fe-2S]-[ferredoxin] + ATP + H2O + H(+)
- Bacteriochlorophyll synthase 44.5 kDa chain, 1 protein
- Bacteriochlorophyllide d C-8(2)-methyltransferase (EC 2.1.1.332), 1 protein: 8,12-diethyl-3-vinylbacteriochlorophyllide d + S-adenosyl-L-methionine = 12-ethyl-8-propyl-3-vinylbacteriochlorophyllide d + S-adenosyl-L-homocysteine + H(+); 12-ethyl-8-propyl-3-vinylbacteriochlorophyllide d + S-adenosyl-L-methionine = 12-ethyl-8-isobutyl-3-vinylbacteriochlorophyllide d + S-adenosyl-L-homocysteine + H(+)
- Bacteriochlorophyllide d C-12(1)-methyltransferase (EC 2.1.1.331), 1 protein: 8-ethyl-12-methyl-3-vinylbacteriochlorophyllide d + S-adenosyl-L-methionine = 8,12-diethyl-3-vinylbacteriochlorophyllide d + S-adenosyl-L-homocysteine + H(+)
- Bacteriochlorophyllide d C-20 methyltransferase (EC 2.1.1.333), 1 protein: a bacteriochlorophyllide d + S-adenosyl-L-methionine = a bacteriochlorophyllide c + S-adenosyl-L-homocysteine + H(+)
- Magnesium-protoporphyrin O-methyltransferase (EC 2.1.1.11), 1 protein: Mg-protoporphyrin IX + S-adenosyl-L-methionine = Mg-protoporphyrin IX 13-monomethyl ester + S-adenosyl-L-homocysteine
- Magnesium-chelatase 30 kDa subunit (EC 6.6.1.1), 1 protein: protoporphyrin IX + Mg(2+) + ATP + H2O = Mg-protoporphyrin IX + ADP + phosphate + 3 H(+)
